Biotin biosynthesis in Burkholderia pseudomallei (strain 1106a)

Class: Cofactor biosynthesis

Member: 8-amino-7-oxononanoate synthase, gene bioF (BURPS1106A_0411), UniProt A3NQS3, EC 2.3.1.47
  6-carboxyhexanoyl-[ACP] + L-alanine + H(+) = (8S)-8-amino-7-oxononanoate + holo-[ACP] + CO2 [RHEA:42288]
  Cofactors: pyridoxal 5'-phosphate
  Evidence for the pathway: by sequence model

Sub-pathway: biotin from 7,8-diaminononanoate
Step 1 of 2: ATP-dependent dethiobiotin synthetase BioD, gene bioD (BURPS1106A_0410), UniProt A3NQS2, EC 6.3.3.3
  (7R,8S)-7,8-diammoniononanoate + CO2 + ATP = (4R,5S)-dethiobiotin + ADP + phosphate + 3 H(+) [RHEA:15805]
  Cofactors: Mg(2+)
  Location: Cytoplasm
  Evidence for the pathway: by sequence model
Step 2 of 2: Biotin synthase, gene bioB (BURPS1106A_0409), UniProt A3NQS1, EC 2.8.1.6
  (4R,5S)-dethiobiotin + (sulfur carrier)-SH + 2 reduced [2Fe-2S]-[ferredoxin] + 2 S-adenosyl-L-methionine = (sulfur carrier)-H + biotin + 2 5'-deoxyadenosine + 2 L-methionine + 2 oxidized [2Fe-2S]-[ferredoxin] [RHEA:22060]
  Cofactors: [4Fe-4S] cluster, [2Fe-2S] cluster
  Function: Catalyzes the conversion of dethiobiotin (DTB) to biotin by the insertion of a sulfur atom into dethiobiotin via a radical-based mechanism.
  Evidence for the pathway: by sequence model
